Reaction: Acetyl-CoA + Demethylphosphinothricin <-> Coenzyme A + N-Acetyldemethylphosphinothricin (SABIO-RK)
Pathways: Biosynthesis of secondary metabolites; Phosphonate and phosphinate metabolism
KEGG Reaction: R08871
MetaNetX Reaction: MNXR172537

Streptomyces hygroscopicus: phosphinothricin acetyltransferase (EC 2.3.1.183), bar (P16426). Source: Characterization of the herbicide-resistance gene bar from Streptomyces hygroscopicus (PMID 16453790).
  - Demethylphosphinothricin + Acetyl-CoA => N-Acetyldemethylphosphinothricin + Coenzyme A; recombinant; pH 7.5, 22 °C; Km(Demethylphosphinothricin) 0.002 M, concentration(Acetyl-CoA) 0.0001 M